Curated lipid reactions of one Homo sapiens enzyme (SwissLipids):

- L-seryl-[protein] + octanoyl-CoA => CoA + O-octanoyl-L-seryl-[protein] [RHEA:59965]
- L-threonyl-[protein] + octanoyl-CoA => CoA + O-octanoyl-L-threonyl-[protein] [RHEA:59969]
- decanoyl-CoA + L-seryl-[protein] => CoA + O-decanoyl-L-seryl-[protein] [RHEA:59973]

Together, these records describe MBOAT4 (Membrane-bound ghrelin O-acyltransferase MBOAT4, Q96T53), Homo sapiens.